Connective tissue growth factor (gene CTGF, UniProt P29279, HMDBP02161, locus 6q23.1); also called CCN family member 2, Hypertrophic chondrocyte-specific protein 24, IBP-8, IGF-binding protein 8, IGFBP-8, Insulin-like growth factor-binding protein 8

Organism: Homo sapiens
Type: enzyme
Location: Secreted; Secreted; extracellular space; extracellular matrix
General function: Involved in insulin-like growth factor binding
Specific function: Major connective tissue mitoattractant secreted by vascular endothelial cells. Promotes proliferation and differentiation of chondrocytes. Mediates heparin- and divalent cation-dependent cell adhesion in many cell types including fibroblasts, myofibroblasts, endothelial and epithelial cells. Enhances fibroblast growth factor-induced DNA synthesis
Domains: VWC (PF00093), IGFBP; (PF00219), Cys_knot (PF00007), TSP_1 (PF00090)

Associated metabolites:
Aldosterone (PMID 17602195)

Gene Ontology:
Component: extracellular region
Function: growth factor binding; insulin-like growth factor binding; binding; protein binding
Process: regulation of cell growth; regulation of growth; biological regulation; regulation of biological process

References:
PMID 14574404, PMID 1654338, PMID 1293144, PMID 9054739, PMID 1756408, PMID 10614647, PMID 12553878